WNT5A-AS1 (Homo sapiens): relations recorded in Comparative Toxicogenomics Database

WNT5A-AS1 is affected by S-(1,2-dichlorovinyl)-L-cysteine [PMID 35811015]; aristolochic acid A [PMID 33212167]; lipopolysaccharide [PMID 35811015].